EC 3.1.6.19: (R)-specific secondary-alkylsulfatase (type III)

Other names: (R)-specific sec-alkylsulfatase; (R)-specific secondary-alkylsulfatase; sec-alkylsulfatase
Class: Hydrolases (EC 3.-.-.-) > Acting on ester bonds (EC 3.1.-.-) > Sulfuric ester hydrolases (EC 3.1.6.-)
Reaction catalysed:
- an (R)-secondary-alkyl sulfate + H2O = an (S)-secondary-alcohol + sulfate
Comments:
- Sulfatase enzymes are classified as type I, in which the key catalytic residue is 3-oxo-L-alanine, type II, which are non-heme iron-dependent dioxygenases, or type III, whose catalytic domain adopts a metallo-beta-lactamase fold and binds two zinc ions as cofactors.
- This enzyme belongs to the type III sulfatase family.
- The enzyme from the bacterium Rhodococcus ruber prefers linear secondary-alkyl sulfate esters, particularly octan-2-yl, octan-3-yl, and octan-4-yl sulfates.
- The enzyme from the bacterium Pseudomonas sp. DSM6611 utilizes a range of secondary-alkyl sulfate esters bearing aromatic, olefinic and acetylenic moieties.
- Hydrolysis proceeds through inversion of the configuration at the stereogenic carbon atom, resulting in perfect enantioselectivity. cf. EC 1.14.11.77 and EC 3.1.6.1.

Swiss-Prot proteins (1 in 1 organisms):
- Pseudomonas sp: pisa1 (F8KAY7)
